Hydroxylation requirements for Mlxipl activity
Organism: Mus musculus
Type: Gene Ontology causal activity model
PMID:33023907 The glucose-sensing transcription factor ChREBP is targeted by proline hydroxylation.
Gene products: Egln3

Activities:
1. peptidyl-proline dioxygenase activity, enabled by Egln3 [PMID 33023907]
   part of: peptidyl-proline hydroxylation [PMID 33023907]